Subunit: HSD3B1
Organism: Homo sapiens

Complexes listed under this subunit:
Progesterone_byHSD3B1: HSD3B1 [CellChatDB, CellPhoneDB]